Organism: Homo sapiens

Complexes listed under this subunit:
[this subunit] x4 [PDB; PDB:6djs, PDB:7dxb, PDB:7dxc, PDB:6cud, PDB:7dxe, PDB:7dxd, PDB:6d7l, PDB:5zbg]

Subunit: TRPC3